MNXR153812: Demethylation of 31-O-desmethyl tacrolimus to 15, 31-O-Didesmethyl-tacrolimus in hepatocytes

Reaction: S-adenosyl-L-homocysteine (MNXM1102167) + 31-O-demethyl-FK-506 (MNXM14645) + H(+) (MNXM1) = S-adenosyl-L-methionine (MNXM1363767) + 15, 31-O-Didesmethyl-tacrolimus (MNXM744405)
Mass and charge balanced.
Compounds:
- S-adenosyl-L-homocysteine (MNXM1102167; chebi:57856), C14H20N6O5S, charge 0, SMILES NC1=NC=NC2=C1N=CN2[C@@H]1O[C@H](CSCC[C@H]([NH3+])C(=O)[O-])[C@@H](O)[C@H]1O
- 31-O-demethyl-FK-506 (MNXM14645; metacycM:CPD-10014), C43H67NO12, charge 0, SMILES C=CC[C@@H]1/C=C(\C)C[C@H](C)C[C@H](OC)[C@H]2O[C@@](O)(C(=O)C(=O)N3CCCC[C@H]3C(=O)O[C@H](/C(C)=C/C3CC[C@@H](O)[C@H](O)C3)[C@H](C)[C@@H](O)CC1=O)[C@H](C)C[C@@H]2OC
- H(+) (MNXM1; mnx:PROTON), H, charge 1, SMILES [H+]
- S-adenosyl-L-methionine (MNXM1363767; chebi:59789), C15H23N6O5S, charge 1, SMILES C[S+](CC[C@H]([NH3+])C(=O)[O-])C[C@H]1O[C@@H](N2C=NC3=C2N=CN=C3N)[C@H](O)[C@@H]1O
- 15, 31-O-Didesmethyl-tacrolimus (MNXM744405; biggM:1531tacr), C42H65NO12, charge 0, SMILES C=CCC1/C=C(\C)CC(C)CC(O)C2OC(O)(C(=O)C(=O)N3CCCCC3C(=O)OC(/C(C)=C/C3CCC(O)C(O)C3)C(C)C(O)CC1=O)C(C)CC2OC

The same reaction in each source database:
- BiGG 1531TALThr (Demethylation of 31-O-desmethyl tacrolimus to 15, 31-O-Didesmethyl-tacrolimus in hepatocytes): S-Adenosyl-L-methionine + 15, 31-O-Didesmethyl-tacrolimus = H+ + S-Adenosyl-L-homocysteine + 31-DMT or M-II, 31-O-desmethyl tacrolimus
